# C1b-C1c:*-O1a:C1b+C8y-C1b+C8y
KEGG reaction class RC00741 (atom-type changes at the reaction centre, the different atoms and the matched atoms)

Substrate-product pairs
* L-Noradrenaline / Dopamine
* Magnesium protoporphyrin monomethyl ester / 13(1)-Hydroxy-magnesium-protoporphyrin IX 13-monomethyl ester
* Luteothin / (7R)-7-Hydroxyluteothin

Reactions
* Dopamine + 2 Ascorbate + Oxygen <=> L-Noradrenaline + 2 Monodehydroascorbate + H2O (R02535)
* Magnesium protoporphyrin monomethyl ester + NADPH + H+ + Oxygen <=> 13(1)-Hydroxy-magnesium-protoporphyrin IX 13-monomethyl ester + NADP+ + H2O (R06265)
* Magnesium protoporphyrin monomethyl ester + S-Adenosyl-L-methionine + H2O <=> 13(1)-Hydroxy-magnesium-protoporphyrin IX 13-monomethyl ester + 5'-Deoxyadenosine + L-Methionine (R06268)
* Luteothin + 2 Reduced ferredoxin + Oxygen + 2 H+ <=> (7R)-7-Hydroxyluteothin + 2 Oxidized ferredoxin + H2O (R12325)

Pathways
* Tyrosine metabolism (rn00350)
* Porphyrin metabolism (rn00860)
* Metabolic pathways (rn01100)
* Biosynthesis of secondary metabolites (rn01110)

Orthologs
* dopamine beta-monooxygenase [EC:1.14.17.1] (K00503)
* anaerobic magnesium-protoporphyrin IX monomethyl ester cyclase [EC:1.21.98.3] (K04034)
* magnesium-protoporphyrin IX monomethyl ester (oxidative) cyclase [EC:1.14.13.81] (K04035)
